MNXR181649: alcohol dehydrogenase [NAD(P)+]

Reaction: NADH (MNXM10) + 2-phenylacetaldehyde (MNXM473) = octan-1-ol (MNXM2410) + NAD(+) (MNXM8)
Not balanced or not checked.
Compounds:
- NADH (MNXM10; chebi:57945), C21H27N7O14P2, charge -2, SMILES NC(=O)C1=CN([C@@H]2O[C@H](COP(=O)([O-])OP(=O)([O-])OC[C@H]3O[C@@H](N4C=NC5=C4N=CN=C5N)[C@H](O)[C@@H]3O)[C@@H](O)[C@H]2O)C=CC1
- 2-phenylacetaldehyde (MNXM473; chebi:16424), C8H8O, charge 0, SMILES O=CCC1=CC=CC=C1
- octan-1-ol (MNXM2410; chebi:16188), C8H18O, charge 0, SMILES CCCCCCCCO
- NAD(+) (MNXM8; chebi:57540), C21H26N7O14P2, charge -1, SMILES NC(=O)C1=CC=C[N+]([C@@H]2O[C@H](COP(=O)([O-])OP(=O)([O-])OC[C@H]3O[C@@H](N4C=NC5=C4N=CN=C5N)[C@H](O)[C@@H]3O)[C@@H](O)[C@H]2O)=C1
EC numbers: 1.1.1.71 (alcohol dehydrogenase [NAD(P)(+)])

The same reaction in each source database:
- ModelSEED rxn36329 (alcohol dehydrogenase [NAD(P)+]; ALCOHOL-DEHYDROGENASE-NADP+-RXN.c.metaexp.NAD_NADH_OCTANOL_PHENYLACETALDEHYDE; alcohol dehydrogenase [NAD(P)]; alcohol:NAD(P)+ oxidoreductase; aldehyde reductase (NADPH/NADH); retinal reductase): NAD + 1-Octanol = NADH + 9 H+ + alpha-Tolualdehyde
